Components and regulatory factors in the complement alternative pathway (CAP)
In Search of C3G Tissue Biomarkers. Vivette D. D’Agati, et al. Kidney Int Rep. 2019 Oct;4(10):1359-1361. PMC6829200, F1

Overview of the components and regulatory factors in the complement alternative pathway (CAP). Alternative pathway dysregulation in complement (C)3G is characterized by inappropriate and excessive C3 consumption, C3 fragment production, and the subsequent deposition in the glomerular basement membrane and mesangium, causing glomerular injury. Dysregulation can stem from overactivity of CAP promoters (green) or loss of function/inhibition of CAP regulators (red). Complement factor H (CFH) is a major negative regulator of CAP via limitation of the amplification of C3b. CFH-related protein 5 (FHR5) has several actions that together activate the CAP: FHR5 competes with CFH for ligand binding to C3b, thereby antagonizing the ability of factor H to limit the amplification of C3b (a process called factor H deregulation). FHR5 also binds extracellular matrix components to support the assembly of the alternative pathway C3 convertase. CFI, complement factor I; FB, factor B; FD, factor D; FHR-1, complement factor H–related protein 1; FHR-2, complement factor H–related protein 2; MAC, membrane attack complex.

Possible Homo sapiens genes, matched automatically to the figure's text: C3, CS, CFH, CFI
